Relations of Homo sapiens HYKK in Comparative Toxicogenomics Database, through Pathway Commons
This database curates links between chemicals and genes. Its gene-to-gene pairs are inferred by rule, often only because both genes are linked to the same chemical, so the cited papers may not show a direct effect.

HYKK has its state changed by ABCC1 [PMID 12018890, 23052202, 26598702]; AQP9 [PMID 15336539, 16968895, 19100828, 23563754, 25953102, 26598702]; CSF3 [PMID 22940758, 26598702]; CXCL8 [PMID 25435355, 28238931]; HSPA1A [PMID 25435355, 31730894]; SLC2A1 [PMID 17064664, 26598702].
HYKK is affected by Arsenic Trioxide [PMID 26598702]; N(alpha)-methyl-L-tryptophan [PMID 31054353]; Resveratrol [PMID 26667767]; all-trans-retinoic acid [PMID 33167477]; aristolochic acid A [PMID 33212167]; benzo[a]pyrene [PMID 25435355, 27901495]; cisplatin [PMID 27392435]; crocidolite asbestos [PMID 29279043, 29523930]; dicrotophos [PMID 28302478]; lipopolysaccharide [PMID 26667767]; nickel atom [PMID 24768652, 25583101]; paracetamol [PMID 29067470]; sunitinib [PMID 31533062].